(13E)-8alpha-hydroxylabda-13-en-15-yl diphosphate (cpd23558) in ModelSEED biochemistry

formula C20H36O8P2, charge -2, mass 468.0; SMILES C/C(=C\COP(=O)([O-])OP(=O)([O-])O)CC[C@@H]1[C@@]2(C)CCCC(C)(C)[C@@H]2CC[C@@]1(C)O; InChIKey ZDGVATANBJCRHY-NUKBDRAPSA-L

Synonyms: (13E)-8alpha-Hydroxylabd-13-en-15-yl diphosphate; (13E)-8alpha-hydroxylabd-13-en-15-yl diphosphate; 8-hydroxycopalyl diphosphate; Copal-8-ol diphosphate; copal-8-ol diphosphate trianion; copal-8-ol-diphosphate

KEGG C20270; MetaCyc CPD-12745; ChEBI 64283

Formed in:
- H2O + Geranylgeranyl diphosphate => (13E)-8alpha-hydroxylabda-13-en-15-yl diphosphate (rxn22126, EC 4.2.1.133)
Consumed in:
- H2O + 2 H+ + (13E)-8alpha-hydroxylabda-13-en-15-yl diphosphate => PPi + labd-13-en-8alpha-,15 diol (rxn22127)
- (13E)-8alpha-hydroxylabda-13-en-15-yl diphosphate => PPi + manoyl oxide (rxn22128, EC 4.2.3.190)
- (13E)-8alpha-hydroxylabda-13-en-15-yl diphosphate => PPi + 13-epi manoyl oxide (rxn22129)
- H2O + (13E)-8alpha-hydroxylabda-13-en-15-yl diphosphate => PPi + Sclareol (rxn40098, EC 4.2.3.141)
- (13E)-8alpha-hydroxylabda-13-en-15-yl diphosphate => PPi + cis-Abienol (rxn40122, EC 4.2.3.140)
- H2O + (13E)-8alpha-hydroxylabda-13-en-15-yl diphosphate + Donor-H2 <=> PPi + Acceptor + labd-13-en-8alpha-,15 diol (rxn47264)
- (13E)-8alpha-hydroxylabda-13-en-15-yl diphosphate => PPi + (13R)-manoyl oxide (rxn53716)
- H2O + (13E)-8alpha-hydroxylabda-13-en-15-yl diphosphate => PPi + labdenediol (rxn60512)